B2M+CD1B
Organism: Homo sapiens

Receptors in cell-cell communication lists:
- IL6ST (Interleukin-6 receptor subunit beta): listed by CellPhoneDB v5; ligand-receptor